NAD(+) biosynthesis in Limosilactobacillus reuteri (strain DSM 20016) (Lactobacillus reuteri)

Class: Cofactor biosynthesis

Sub-pathway: NAD(+) from deamido-NAD(+) (ammonia route)
Step 1 of 1: NH(3)-dependent NAD(+) synthetase, gene nadE (Lreu_0285), UniProt A5VI81, EC 6.3.1.5
  deamido-NAD(+) + NH4(+) + ATP = AMP + diphosphate + NAD(+) + H(+) [RHEA:21188]
  Evidence for the pathway: by sequence model
